DAM1 (SGD:S000003345)
Organism: Saccharomyces cerevisiae S288C
Type: Gene Ontology causal activity model

Annotated activities:
- DAM1 acts in attachment of spindle microtubules to kinetochore [direct assay: PMID 17620411]
- DAM1 acts in positive regulation of microtubule polymerization [direct assay: PMID 15664196]
- DAM1 acts in positive regulation of attachment of spindle microtubules to kinetochore [direct assay: PMID 20479468]
Other statements:
- DAM1 (contributes to microtubule binding) [direct assay: PMID 16777964]
- DAM1 (contributes to microtubule plus-end binding) [direct assay: PMID 17620411]
- DAM1 (part of DASH complex) [direct assay: PMID 15640796]